Hgd (MGI:MGI:96078)
Organism: Mus musculus
Type: Gene Ontology causal activity model

Annotated activities:
- Hgd acts causally upstream of or within amino acid metabolic process (occurs in urine) [mutant phenotype: PMID 8188247]